Relations of Homo sapiens EARS2 in HumanCyc, through Pathway Commons
These relations were computed from reaction records, so a cited paper may support only one of the underlying steps.

EARS2 catalyses a step that follows the step catalysed by AADAT [PMID 12126930, 13069505, 15779907, 18056995, 18056996, 18620547]; AASS [PMID 235294, 1169916, 6434529, 10775527, 15779907]; ABAT [PMID 2925663, 7721088, 7851425, 8155713, 8269919, 8786138 and 4 more]; ALDH4A1 [PMID 3944130, 8621661, 9700195, 15779907, 22516612]; ASNS [PMID 2564390]; BCAT1 [PMID 6933702]; BCAT2 [PMID 6933702, 9165094, 11170829, 11264579, 12269802, 15779907]; CAD [PMID 19472]; CISD1 [PMID 36194135]; CTPS1 [PMID 16179339]; CTPS2 [PMID 10899599, 16179339]; FTCD [PMID 12815595]; GFPT1 [PMID 11842094]; GFPT2; GGT5 [PMID 21447318]; GLS [PMID 3214421, 10620514, 10719215, 11015561, 15779907]; GLS2 [PMID 3214421, 10620514, 11015561, 15779907, 17267261]; GMPS [PMID 8089153]; GOT1 [PMID 3346220, 7113743, 7460273]; GOT1L1; GOT2 [PMID 754189, 9537447, 15779907, 17442055, 20191298, 21527544 and 1 more]; GPT [PMID 1931970]; GPT2 [PMID 11863375, 15779907, 19360321]; KYAT1 [PMID 15606768]; KYAT3.
EARS2 catalyses a step that follows the step catalysed by NADSYN1 [PMID 12547821]; OPLAH [PMID 21651516]; PFAS [PMID 8110788]; PPAT [PMID 8106516]; PSAT1 [PMID 12633500]; SLC1A1 [PMID 7914198]; SLC1A2 [PMID 7521911]; SLC1A3; SLC1A6; TAT [PMID 6128088, 7999802].
EARS2 catalyses a step that precedes the step catalysed by AK1; AK2; AK3 [PMID 218813, 15779907]; AK4; AK5 [PMID 10215863]; AK7; AK8; AMPD1; AMPD2 [PMID 7646062, 15646034]; AMPD3; NT5C1A [PMID 8967393, 11133996]; NT5C1B; NT5C2; NT5C3A; NT5E.